Curated model of A. baumannii AYE (BioModels MODEL2406250007): Intracellular demand
Organism: Acinetobacter baumannii AYE
8 reactions.

Boundary reactions, cytosol, leaves the system: RNA c; Cav c; Phospholipid c; Lipids c; Lps c; Biomass: total; L-Methionine; protein.